Relations of Homo sapiens FTO in Comparative Toxicogenomics Database, through Pathway Commons
This database curates links between chemicals and genes. Its gene-to-gene pairs are inferred by rule, often only because both genes are linked to the same chemical, so the cited papers may not show a direct effect.

FTO changes the state of APOBEC3B [PMID 34998823]; TP53 [PMID 34998823]; YTHDF2 [PMID 34213887].
FTO controls expression of APOBEC3B [PMID 34998823]; H2AX [PMID 34998823]; TP53 [PMID 34998823].
FTO controls production of N(6)-methyladenosine.
FTO has its expression controlled by INS [PMID 28628672].
FTO has its state changed by OGA.
FTO is affected by 3-isobutyl-1-methyl-7H-xanthine [PMID 28628672]; Aflatoxin B2 alpha [PMID 30157460]; Arsenic [PMID 34998823, 35363433]; N-acetyl-L-cysteine [PMID 31004932]; O-methyleugenol [PMID 32234424]; acrolein [PMID 32699268]; aflatoxin B1 [PMID 20106945, 27153756, 30157460]; all-trans-retinoic acid [PMID 33167477]; alpha-pinene [PMID 32699268]; aristolochic acid A [PMID 33212167]; artenimol; benzo[a]pyrene [PMID 20106945, 21632981, 22316170, 26238291, 30157460]; benzo[a]pyrene diol epoxide I [PMID 26238291]; benzo[e]pyrene [PMID 30157460]; bisphenol A [PMID 28628672]; bisphenol F [PMID 28628672]; butanal [PMID 26079696]; cisplatin [PMID 19561079, 27594783]; cobalt atom [PMID 32827984]; coumarin [PMID 35688186]; dexamethasone [PMID 28628672]; dicrotophos [PMID 28302478]; enzyme inhibitor [PMID 23301498]; formaldehyde [PMID 23649840]; fumonisin B1 [PMID 33496827].
FTO is affected by indometacin [PMID 28628672]; irinotecan [PMID 18927307]; ivermectin [PMID 32959892]; lead(0) [PMID 19921347]; methapyrilene [PMID 30157460]; nafamostat; ozone [PMID 32699268]; pentanal [PMID 26079696]; sodium arsenite [PMID 29680375, 30654086, 31004932]; temozolomide [PMID 31758290]; valproic acid [PMID 23179753, 25979313, 27188386, 29154799]; volatile organic compound [PMID 32699268].